Rad18 (RAD18 E3 ubiquitin protein ligase)
Mus musculus, UbiBrowser, known E3 ligase substrates

E3 family: RING

Substrates (2):
- Trp53bp1 (transformation related protein 53 binding protein 1): Here, we report that betaarr1 directs 53BP1 degradation by acting as a scaffold for the E3-ubiquitin ligase Rad18; PMID 31506606
- Pcna (proliferating cell nuclear antigen): PMID 22199232
